Equation: L-kynurenine + glyoxylate = kynurenate + glycine + H2O
Left side:
- L-kynurenine [L-kynurenine zwitterion]: CHEBI:57959; formula C10H12N2O3, charge 0; SMILES Nc1ccccc1C(=O)C[C@H]([NH3+])C(=O)[O-]
- glyoxylate: CHEBI:36655; formula C2HO3, charge -1; SMILES O=CC(=O)[O-]
Right side:
- kynurenate: CHEBI:58454; formula C10H6NO3, charge -1; SMILES O=C([O-])c1cc(O)c2ccccc2n1
- glycine [glycine zwitterion]: CHEBI:57305; formula C2H5NO2, charge 0; SMILES [NH3+]CC(=O)[O-]
- H2O [water]: CHEBI:15377; formula H2O, charge 0; SMILES O
Reaction SMILES (left to right): NC1=CC=CC=C1C(=O)C[C@H]([NH3+])C(=O)[O-].[H]C(=O)C(=O)[O-]>>O=C([O-])C1=NC2=C(C=CC=C2)C(O)=C1.[NH3+]CC(=O)[O-].[H]O[H]
Status: approved, chemically balanced.

Enzymes curated in Swiss-Prot (12 proteins, 7 organisms):
- Aedes aegypti (Yellowfever mosquito) (Culex aegypti): HKT (Q0IG34; experimental; PMID:11880382, PMID:12220660); KAT (Q17CS8; experimental; PMID:15556614)
- Anopheles gambiae (African malaria mosquito): HKT (Q7PRG3; experimental; PMID:16262702)
- Homo sapiens (Human): KYAT3 (Q6YP21; physiological direction left-to-right; by similarity); AADAT (Q8N5Z0; physiological direction left-to-right; experimental; PMID:18620547)
- Mus musculus (Mouse): Kyat3 (Q71RI9; physiological direction left-to-right; experimental; PMID:19029248); Aadat (Q9WVM8; physiological direction left-to-right; by similarity)
- Bos taurus (Bovine): KYAT3 (Q0P5G4; physiological direction left-to-right; by similarity); AADAT (Q5E9N4; physiological direction left-to-right; by similarity)
- Danio rerio (Zebrafish) (Brachydanio rerio): kyat3 (Q7T3E5; physiological direction left-to-right; by similarity)
- Rattus norvegicus (Rat): Kyat3 (Q58FK9; physiological direction left-to-right; by similarity); Aadat (Q64602; physiological direction left-to-right; by similarity)

Literature: PMID:19029248, PMID:18620547, PMID:11880382, PMID:16262702, PMID:8294935, PMID:15556614

Enzyme classification: EC 2.6.1.63, kynurenine--glyoxylate transaminase
Comment: Multi-step reaction: RHEA:19249 and RHEA:42452
Rhea entry RHEA:65896.
